Ancient Metabolisms of a Thermophilic Subseafloor Bacterium
Ancient Metabolisms of a Thermophilic Subseafloor Bacterium. Amy R. Smith, et al. Front Microbiol. 2021;12:764631. PMC8671834, F5

Metabolic pathways of Ca. A. pyornia. This organism contains the complete Wood–Ljungdahl pathway for carbon fixation, hydrogenases, and no carbohydrate or lipid importers. It is predicted that this organism is able to take advantage of hydrogen production on Fe2+-bearing minerals like olivine as they react with seawater. Hydrogen and bicarbonate can be funneled into the Wood–Ljungdahl pathway to produce acetyl-CoA for biosynthesis and energy. This organism is missing many amino acid synthesis pathways and likely needs to import these for biosynthesis or energy. Individual transport or regulatory systems pathways (denoted by lower case letters here) are listed in – and – under the headings that match the labels in this figure.
